EC 1.1.3.41: alditol oxidase (BRENDA) (part 2 of 2)

Stability:
- under conditions which are applied for the oxidation experiments (10 mM of aldoitol oxidase in 50 mM sodium phosphate buffer, pH 7.5, at 30°C and rotary shaking (100 rpm)) the enzyme has a half-life of 30 h; Streptomyces coelicolor [Van Hellemond 2009]

Crystal structure:
- native wild-type enzyme, hanging-drop vapor diffusion method at 4°C by mixing equal volumes of 14 mg/mL AldO solution in 50 mM potassium phosphate buffer, pH 7.5, with reservoir solutions containing 0.1 M MES/HCl, pH 6.5, 0.2 M MgCl2 and 18-20% w/v PEG4000, 3-4 days, substrate incorporation by soaking the wild-type AldO crystals in a solution consisting of 0.1 M MES/HCl, pH 6.5, 0.2 M MgCl2, 25% w/v PEG 4000, 17.5% sucrose, and 25 mM substrate for 3 h, X-ray diffraction structure determination and analysis at 1.1-1.9 A resolution; Streptomyces coelicolor [Forneris 2008]

Cloning:
- DNA and amino acid sequence determination and analysis, sequence comparison, expression of His6-tagged enzyme in Escherichia coli strain MC1061; Streptomyces coelicolor [Winter 2012a]
- expressed in Escherichia coli C41 (DE3) cells; Streptomyces coelicolor [Matthews 2017]
- expressed in Escherichia coli Top10 cells; Streptomyces coelicolor [Van Hellemond 2009]
- expression in Escherichia coli; Streptomyces sp., Streptomyces coelicolor [Yamashita 2000, Chen 2020, Jiang 2020]
- functional expression of recombinant oxidase-peroxidase fusion mutant enzyme in Escherichia coli strain BL21(DE3) periplasm; Streptomyces coelicolor [Winter 2012b]
- gene aldO, DNA and amino acid sequence determination and analysis, sequence comparison, expression of His6-tagged enzyme in Escherichia coli strain BL21(DE3); Acidothermus cellulolyticus [Winter 2012a]
- recombinant enzyme expression in the periplasm or on the cell surface of Escherichia coli cells of different strains. The enzyme is differently tagged, i.e. expressed as Tat-AldO or INP-AldO, and exported to the periplasm or to the cell surface of the transformed cells, overview. AldO is successfully displayed at the surface of Escherichia coli using a truncated INP variant, it contains covalently bound FAD, thus has attained a correctly folded and active conformation; Streptomyces coelicolor [van Bloois 2009]

Purification:
- Ni-IDA resin column chromatography; Streptomyces coelicolor [Matthews 2017]
- recombinant His6-tagged enzyme from Escherichia coli strain BL21(DE3) by nickel affinity chromatography, factor Xa protease cleavage of the His-tag; Acidothermus cellulolyticus [Winter 2012a]
- recombinant His6-tagged enzyme from Escherichia coli strain MC1061; Streptomyces coelicolor [Winter 2012a]
- recombinant oxidase-peroxidase fusion mutant enzyme from Escherichia coli strain BL21(DE3); Streptomyces coelicolor [Winter 2012b]

Application:
- medicine; Streptomyces sp. [Murooka 2001]
- medicine (quantitative analysis of xylitol); Streptomyces sp. [Yamashita 2000]
- medicine monitoring xylitol using immobilized xylitol oxidase; Streptomyces sp. [Rhee 2002]
- synthesis (AldO is an enantioselective biocatalyst for the kinetic resolution of racemic 1,2-diols); Streptomyces coelicolor [Van Hellemond 2009]
- synthesis (biosynthetic production of glycolate from glycerol using a variant of alditol oxidase, 2-hydroxyglutarate-pyruvate transhydrogenase from Saccharomyces cerevisiae, alpha-ketoisovalerate decarboxylase from Lactococcus lactis, and aldehyde dehydrogenase from Escherichia coli in an artificial operon expressed in Escherichia coli. To redirect glycerol flux toward glycolate synthesis, key genes of the native glycerol assimilation pathways are deleted and a second plasmid expressing Dld3 to reduce the accumulation of the intermediate D-glycerate is introduced. The final engineered strain produces 0.64 g/l glycolate in shake flasks, which is increased to 4.74 g/l in fed-batch fermentation); Streptomyces coelicolor [Zhan 2020]
- synthesis (one-pot biocatalytic system converting a range of triacylglycerols/natural oils into alpha-olefins. The system consists of CRL from Candida rugosa (for triacylglycerol hydrolysis to provide free fatty acids and glycerol), AldO (for in situ H2O2 generation upon glycerol oxidation), and OleTJE (for free fatty acid decarboxylation using H2O2 as cofactor) and is independent of exogenous addition of H2O2. The reaction system achieves a 68.5% total alkene yield from 500 microM coconut oil. About 0.5 g/l of alpha-olefins are produced from coconut oil (1500 microM) upon some reaction optimization); Streptomyces coelicolor [Jiang 2020]
- synthesis (production of ethylene glycol from glycerol by an artificial enzymatic cascade comprised of alditol oxidase, catalase, glyoxylate/hydroxypyruvate reductase, pyruvate decarboxylase and lactaldehyde:propanediol oxidoreductase. The NADH generated during the dehydrogenation of the glycerol oxidation product D-glycerate can be used as the reductant to support the ethylene glycol production. Using this in vitro synthetic system with self-sufficient NADH recycling, 7.64 mM ethylene glycol is produced from 10 mM glycerol in 10 h, with a yield of 0.515 g/g); Streptomyces coelicolor [Li 2021]
- synthesis (synthesis of rare ketoses from glycerol and D-/L-glyceraldehyde in a one-pot multienzyme fashion in which the only carbon source is glycerol. Glycerol is phosphorylated and then oxidized at C2 to afford dihydroxyacetone phosphate. The primary alcohol of glycerol is also oxidized to give the acceptor molecule glycerol aldehyde in situ (D- or L-isomer can be formed stereospecifically with either alditol oxidase or horse liver alcohol dehydrogenase). Different dihydroxyacetone phosphate-dependent aldolases are used to generate the aldol adducts (rare ketohexose phosphates) with various stereoconfigurations and diastereomeric ratios); Streptomyces coelicolor [Li 2020]
- synthesis (utilization of recombinant enzyme expressed in the periplasm or on the cell surface of Escherichia coli as biocatalyst in a non-laborious and non-costly whole-cell application for reacting on towards different polyols such as xylitol and sorbitol); Streptomyces coelicolor [van Bloois 2009]

Names used:
- AldO; Streptomyces coelicolor, Acidothermus cellulolyticus [Van Hellemond 2009, van Bloois 2009, Forneris 2008, Winter 2012a, Winter 2012b, Matthews 2017, Chen 2020, Jiang 2020, Li 2021, Li 2020]
- HotAldO; Streptomyces coelicolor, Acidothermus cellulolyticus [Winter 2012a]

References:
[Yamashita 2000] Yamashita, M.; Omura, H.; Okamoto, E.; Furuya, Y.; Yabuuchi, M.; Fukahi, K.; Murooka, Y. Isolation, characterization, and molecular cloning of a thermostable xylitol oxidase from Streptomyces sp. IKD472 (2000), J. Biosci. Bioeng., 89, 350-360.
[Murooka 2001] Murooka, Y.; Yamashita, M. Genetic and protein engineering of diagnostic enzymes, cholesterol oxidase and xylitol oxidase (2001), J. Biosci. Bioeng., 91, 433-441.
[Rhee 2002] Rhee, J.I.; Yamashita, M.; Scheper, T. Development of xylitol oxidase-based flow injection analysis for monitoring of xylitol concentrations (2002), Anal. Chim. Acta, 456, 293-301.
[Van Hellemond 2009] Van Hellemond, E.; Vermote, L.; Koolen, W.; Sonke, T.; Zandvoort, E.; Heuts, D.; Janssen, D.; Fraaije, M. Exploring the biocatalytic scope of alditol oxidase from Streptomyces coelicolor (2009), Adv. Synth. Catal., 351, 1523-1530.
[van Bloois 2009] van Bloois, E.; Winter, R.T.; Janssen, D.B.; Fraaije, M.W. Export of functional Streptomyces coelicolor alditol oxidase to the periplasm or cell surface of Escherichia coli and its application in whole-cell biocatalysis (2009), Appl. Microbiol. Biotechnol., 83, 679-687.
[Forneris 2008] Forneris, F.; Heuts, D.; Delvecchio, M.; Rovida, S.; Fraaije, M.; Mattevi, A. Structural analysis of the catalytic mechanism and stereoselectivity in Streptomyces coelicolor alditol oxidase (2008), Biochemistry, 47, 978-985.
[Winter 2012a] Winter, R.T.; Heuts, D.P.; Rijpkema, E.M.; van Bloois, E.; Wijma, H.J.; Fraaije, M.W. Hot or not? Discovery and characterization of a thermostable alditol oxidase from Acidothermus cellulolyticus 11B (2012), Appl. Microbiol. Biotechnol., 95, 389-403.
[Winter 2012b] Winter, R.T.; van den Berg, T.E.; Colpa, D.I.; van Bloois, E.; Fraaije, M.W. Functionalization of oxidases with peroxidase activity creates oxiperoxidases: a new breed of hybrid enzyme capable of cascade chemistry (2012), ChemBioChem, 13, 252-258.
[Matthews 2017] Matthews, S.; Tee, K.L.; Rattray, N.J.; McLean, K.J.; Leys, D.; Parker, D.A.; Blankley, R.T.; Munro, A.W. Production of alkenes and novel secondary products by P450 OleTJE using novel H2O2-generating fusion protein systems (2017), FEBS Lett., 591, 737-750.
[Zhan 2020] Zhan, T.; Chen, Q.; Zhang, C.; Bi, C.; Zhang, X. Constructing a novel biosynthetic pathway for the production of glycolate from glycerol in Escherichia coli (2020), ACS Synth. Biol., 9, 2600-2609 .
[Chen 2020] Chen, Z.; Li, Z.; Li, F.; Wang, N.; Gao, X.D. Characterization of alditol oxidase from Streptomyces coelicolor and its application in the production of rare sugars (2020), Bioorg. Med. Chem., 28, 115464 .
[Jiang 2020] Jiang, Y.; Li, Z.; Zheng, S.; Xu, H.; Zhou, Y.; Gao, Z.; Meng, C.; Li, S. Establishing an enzyme cascade for one-pot production of alpha-olefins from low-cost triglycerides and oils without exogenous H2O2 addition (2020), Biotechnol. Biofuels, 13, 52 .
[Li 2021] Li, K.; Sun, W.; Meng, W.; Yan, J.; Zhang, Y.; Guo, S.; Lue, C.; Ma, C.; Gao, C. Production of ethylene glycol from glycerol using an in vitro enzymatic cascade (2021), Catalysts, 11, 214 .
[Li 2020] Li, Z.; Li, F.; Cai, L.; Chen, Z.; Qin, L.; Gao, X.D. One-pot multienzyme synthesis of rare ketoses from glycerol (2020), J. Agric. Food Chem., 68, 1347-1353 .